Regulon: LldR regulon
Organism: Pseudomonas entomophila L48
Source: RegPrecise 3
Regulator type: Transcription factor
Regulation mode: repressor
Size: 4 genes in 2 operons
Method: comparative genomics reconstruction; positions are relative to the first gene's start codon
Biological process: Lactate utilization
Effector: L-lactate
Regulator family: GntR/Others
Regulator locus tag: PSEEN0769
Regulog: LldR - Pseudomonadaceae

Regulated operons:
- lldP-lldD-dld. Site: AATTGGTCTTACCAATT at -63 (score 6.5). Genes: lldP (PSEEN0768): L-lactate permease; lldD (PSEEN0767): L-lactate dehydrogenase (EC 1.1.2.3); dld (PSEEN0766): D-Lactate dehydrogenase (EC 1.1.2.5).
- lldR. Site: AATTGGTAAGACCAATT at -291 (score 6.1). Genes: lldR (PSEEN0769): Lactate-responsive regulator LldR in Enterobacteria, GntR family.
